Organisms with evidence: Brevundimonas diminuta, Sphingobium fuliginis
Source: MetaCyc

Reaction steps:
1. parathion + H2O => 2 H+ + diethylthiophosphate + 4-nitrophenol (EC 3.1.8.1)
   enzyme: parathion hydrolase [Sphingobium fuliginis], encoded by opd (P0A433); activated by Cu2+ (allosteric); inhibited by L-dithiothreitol; located in membrane
   enzyme: parathion hydrolase [Lactobacillus brevis], encoded by opdB (C0K3M4)
   enzyme: parathion hydrolase [Brevundimonas diminuta], encoded by opd (P0A434); cofactors: Zn2+; inhibited by dipicolinate, o-phenanthroline, EDTA; located in inner membrane (sensu Gram-negative Bacteria)
2. diethylthiophosphate + H2O => diethylphosphate + hydrogen sulfide (EC 3.13.1.-)
   no enzyme is linked to this step in the database

Genes (2): opd, opdB

The pathway described above is: parathion degradation

Identifier: PARATHION-DEGRADATION-PWY
Pathway class: Aromatic Compound Degradation
Expected taxonomic range: Bacteria
Key reactions: parathion hydrolase
References: PMID 255328, 2555328, 16987656, 3202637, 2541058, 16039612, 2834339, 3015022, 2541658, 8005, 9901, 42449, 4727806, 16347763, 12732518

Summary:
General Background

Organophosphate pesticides such as parathion and methyl parathion have been used extensively as insecticides, fungicides, and herbicides. Parathion, which is a cholinesterase inhibitor (see EC 3.1.1.7 and 3.1.1.8 for cholinesterases), is extremely toxic to most animals including humans (in which LD50 is 5 to 10 mg/kg), and may cause death by inducing respiratory failure. The use of Parathion is banned in many countries due to its toxicity and pollutant properties.

About This Pathway

Some bacterial strains are able to degrade parathion and related compounds. A mixed culture of at least 9 isolates was able to grow on parathion as a sole carbon and energy source [PMID 8005, 9901], although so far no single organism was shown to use parathion as the sole carbon source [PMID 16039612, 4727806].

Two organisms that have been studied in detail are Sphingobium fuliginis [PMID 4727806] and Brevundimonas diminuta [PMID 2555328]. In both cases parathion degradation starts with the hydrolysis of parathion to 4-nitrophenol and diethylthiophosphate, followed by a second hydrolysis of diethylthiophosphate to diethylphosphate [PMID 8005]. In these organisms, 4-nitrophenol (PNP) was not degraded further, and was released into the environment. The rate of this enzymatic hydrolysis was more than 2000 fold faster than the chemical reaction, as catalyzed by 0.1N sodium hydroxide [PMID 9901]. This initial hydrolysis of parathion reduces the toxicity by nearly 120-fold [PMID 42449].

The key enzyme in parathion degradation is parathion hydrolase, which has been described in a variety of bacteria. In the bacteria Sphingobium fuliginis and Brevundimonas diminuta the enzyme is encoded by related opd plasmid-borne genes [PMID 3015022, 2834339, 3202637, 12732518]. Similar enzymes have been purified from additional organisms, and are apparently encoded by genes non-related to the opd genes [PMID 2541658]. Parathion hydrolases often have broad substrate range, broad temperature and pH optima, and high stability [PMID 255328, 2541058].

Both products of this pathway, 4-nitrophenol and diethylthiophosphate, can be degraded by microorganisms. Two pathways of 4-nitrophenol degradation have been described (see 4-nitrophenol degradation I and 4-nitrophenol degradation II), and the degradation of diethylthiophosphate has been described in several mixed cultures [PMID 16347763, 16987656]. However, the exact nature of this degradation pathway is not known yet.

It should be mentioned that in the case of the related compound methyl parathion, complete mineralization by a single organism has been reported several times. For more details, see methyl parathion degradation.

This pathway was curated based on a pathway curated in the UM-BBD database [Cornett97].
